Organism: Acinetobacter baumannii (strain ATCC 17978 / DSM 105126 / CIP 53.77 / LMG 1025 / NCDC KC755 / 5377)

Sub-pathway: oxaloacetate from (S)-malate (quinone route)
Step 1 of 1: Probable malate:quinone oxidoreductase, gene mqo (A1S_0923), UniProt A3M361, EC 1.1.5.4
  (S)-malate + a quinone = a quinol + oxaloacetate [RHEA:46012]
  Cofactors: FAD
  Evidence for the pathway: by sequence model

Sub-pathway: succinate from succinyl-CoA (ligase route)
Step 1 of 1: Succinate--CoA ligase [ADP-forming] subunit beta, gene sucC (A1S_2718), UniProt A3M887, EC 6.2.1.5
  succinyl-CoA + ADP + phosphate => succinate + ATP + CoA [RHEA:17661]
  succinyl-CoA + GDP + phosphate => GTP + succinate + CoA [RHEA:22120]
  Cofactors: Mg(2+)
  Evidence for the pathway: by sequence model

Pathway: tricarboxylic acid cycle (carbohydrate metabolism) in Acinetobacter baumannii (strain ATCC 17978 / DSM 105126 / CIP 53.77 / LMG 1025 / NCDC KC755 / 5377).
